BABAM2 (brain and reproductive organ-expressed (TNFRSF1A modulator))
Signalling relations curated in SPIKE. Organism: Homo sapiens.

Member of: BRCC (complex); Abraxas-BRCA1 (complex); BECC (complex)
Interacts with: BABAM1 (IP) [PMID 16189514, 17353931, 19615732]; GFI1B (IP) [PMID 16713569]; BRCC3 (Y2H) [PMID 17145710, 17353931, 19615732]; ABRAXAS2 (Y2H) [PMID 17145710, 17353931]; BRCA1 (IP) [PMID 14636569]